Phenylalanine degradation
Saccharomyces cerevisiae pathway, WikiPathways WP573
Classified as: classic metabolic pathway; phenylalanine degradation pathway

While Saccharomyces cerevisiae can use most amino acids as their sole nitrogen source, they can only use a few amino acids as a carbon source to support growth (CITS:[Large86][Cooper82]).  This is in contrast to most eukaryotes and some fungi, which can metabolize amino acids completely, utilizing them as sole sources of carbon and nitrogen (CITS:[Stryer88][Large 86]). S. cerevisiae degrade the aromatic amino acids (phenylalanine, tyrosine, and tryptophan) and the branched-chain amino acids (valine, leucine, and iso-leucine) via the Ehrlich pathway (CITS:[Sentheshanmuganathan60][10989420]).  This pathway is comprised of the following steps:  1) deamination of the amino acid to the corresponding alpha-keto acid; 2) decarboxylation of the resulting alpha-keto acid to the respective aldehyde; and, 3) reduction of the aldehyde to form the corresponding long chain or complex alcohol, known as a fusel alcohol or fusel oil (CITS:[10989420][Large 86]).  Fusel alcohols are important flavor and aroma compounds in yeast-fermented food products and beverages (as reported in (CITS:[9546164]).   Aro10p appears to be the primary decarboxylase catalyzing the second step in phenylalanine degradation (CITS:[12902239][15933030]).   Although Vulrahan et. al. (2003) (CITS:[12902239]) found that THI3 does not encode an active phenylpyruvate decarboxylase, they found Thi3p was required in conjunction with one of the pyruvate decarboxylases  Pdc1p, Pdc5p or Pdc6p for the ARO10-independent decarboxylase activity.   The main uptake systems for utilizing aromatic amino acids appear to be Gap1p, a general amino acid permease, and Wap1p, an inducible amino acid permease with wide substrate specificity (CITS:[10207060]) 

Source: SGD pathways

Interactions (the order is not curated; it follows the arrows of the diagram):
1. L-phenylalanine <=> phenylpyruvate (also taking part, side not shown in the drawing: L-glutamate, 2-oxoglutarate; catalysed by (HIS5, ARO8))
2. L-phenylalanine <=> phenylpyruvate (also taking part, side not shown in the drawing: L-alanine, pyruvate; catalysed by ARO9)
3. phenylpyruvate is converted to phenylacetaldehyde (catalysed by (ARO10, PDC1, PDC6, PDC5))
4. phenylacetaldehyde + H₂O is converted to phenylethanol (catalysed by (ADH3, ADH4, ADH5, SFA1, ADH1, ADH2))

Genes and proteins (13): ADH3, ARO10, PDC1, PDC6, PDC5, ADH4, ARO9, ADH5, HIS5, SFA1, ADH1, ADH2, ARO8

Metabolites: L-phenylalanine (CAS 63-91-2), H₂O (Chemspider 937), phenylacetaldehyde (CAS 122-78-1), phenylpyruvate (Chemspider 3784710), L-glutamate (CAS 56-86-0), 2-oxoglutarate (Chemspider 144236), phenylethanol (Chemspider 5830), L-alanine (ChEBI 57972), pyruvate (ChEBI 15361)

References:
- Dickinson JR et al. (2003) The catabolism of amino acids to long chain and complex alcohols in Saccharomyces cerevisiae. J Biol Chem. PMID 12499363
- Urrestarazu A et al. (1998) Phenylalanine- and tyrosine-auxotrophic mutants of Saccharomyces cerevisiae impaired in transamination. Mol Gen Genet. PMID 9491082
- Vuralhan Z et al. (2003) Identification and characterization of phenylpyruvate decarboxylase genes in Saccharomyces cerevisiae. Appl Environ Microbiol. PMID 12902239
- Iraqui I et al. (1998) Characterisation of Saccharomyces cerevisiae ARO8 and ARO9 genes encoding aromatic aminotransferases I and II reveals a new aminotransferase subfamily. Mol Gen Genet. PMID 9491083
- Vuralhan Z et al. (2005) Physiological characterization of the ARO10-dependent, broad-substrate-specificity 2-oxo acid decarboxylase activity of Saccharomyces cerevisiae. Appl Environ Microbiol. PMID 15933030